Organism: Cryptococcus deneoformans (strain B-3501A) (Cryptococcus neoformans var. neoformans serotype D)

Member: 3-ketodihydrosphingosine reductase TSC10, gene TSC10 (CNBG4500), UniProt P0CR37, EC 1.1.1.102
  3-oxosphinganine + NADPH + H(+) => sphinganine + NADP(+) [RHEA:22640]
  Location: Endoplasmic reticulum membrane; Single-pass membrane protein
  Function: Catalyzes the reduction of 3'-oxosphinganine (3-ketodihydrosphingosine/KDS) to sphinganine (dihydrosphingosine/DHS), the second step of de novo sphingolipid biosynthesis.

Pathway: sphingolipid metabolism (lipid metabolism) in Cryptococcus deneoformans (strain B-3501A) (Cryptococcus neoformans var. neoformans serotype D).
